MNXR117130: salicylate:CoA ligase (AMP-forming)

Reaction: 2-hydroxybenzoyl-CoA (MNXM1364304) + H(+) (MNXM1) + AMP (MNXM728294) = CoA (MNXM727276) + 2-hydroxybenzoyl-5'-AMP (MNXM7760)
Mass and charge balanced.
Compounds:
- 2-hydroxybenzoyl-CoA (MNXM1364304; chebi:67148), C28H36N7O18P3S, charge -4, SMILES CC(C)(COP(=O)([O-])OP(=O)([O-])OC[C@H]1O[C@@H](N2C=NC3=C2N=CN=C3N)[C@H](O)[C@@H]1OP(=O)([O-])[O-])[C@@H](O)C(=O)NCCC(=O)NCCSC(=O)C1=C(O)C=CC=C1
- H(+) (MNXM1; mnx:PROTON), H, charge 1, SMILES [H+]
- AMP (MNXM728294; chebi:456215), C10H12N5O7P, charge -2, SMILES NC1=NC=NC2=C1N=CN2[C@@H]1O[C@H](COP(=O)([O-])[O-])[C@@H](O)[C@H]1O
- CoA (MNXM727276; chebi:57287), C21H32N7O16P3S, charge -4, SMILES CC(C)(COP(=O)([O-])OP(=O)([O-])OC[C@H]1O[C@@H](N2C=NC3=C2N=CN=C3N)[C@H](O)[C@@H]1OP(=O)([O-])[O-])[C@@H](O)C(=O)NCCC(=O)NCCS
- 2-hydroxybenzoyl-5'-AMP (MNXM7760; chebi:86458), C17H17N5O9P, charge -1, SMILES NC1=NC=NC2=C1N=CN2[C@@H]1O[C@H](COP(=O)([O-])OC(=O)C2=C(O)C=CC=C2)[C@@H](O)[C@H]1O
EC numbers: 6.2.1.65 (salicylate--CoA ligase)

The same reaction in each source database:
- KEGG R12641 (salicylate:CoA ligase (AMP-forming)): (Salicyl)adenylate + CoA <=> AMP + 2-Hydroxybenzoyl-CoA
- MetaCyc RXN-11739: (salicyl)adenylate + coenzyme A => salicyl-CoA + AMP + H+
- Rhea 51788: 2-hydroxybenzoyl-5'-AMP + CoA = 2-hydroxybenzoyl-CoA + AMP + H(+)
- ModelSEED rxn22090 (salicylyl-CoA synthase; RXN-11739.c): CoA + salicylate-adenylate = AMP + H+ + 2-hydroxybenzoyl-CoA
